XB-ART-56994: HSF2BP negatively regulates homologous recombination in DNA interstrand crosslink repair
GO-CAM causal activity model. Organism: Xenopus laevis.
Gene products: hsf2bp.L

Activities:
1. activity of hsf2bp.L [PMID 31960047]
   is causally upstream of or within, negative effect (-) interstrand cross-link repair [PMID 31960047]